All-trans-retinol 13,14-reductase (gene RETSAT, UniProt Q6NUM9, HMDBP08290, locus 2p11.2); also called All-trans-13,14-dihydroretinol saturase, RetSat, PPAR-alpha-regulated and starvation-induced gene protein

Organism: Homo sapiens
EC: 1.3.99.23
Location: Peripheral membrane protein; Endoplasmic reticulum membrane
General function: Involved in electron carrier activity
Specific function: Retinol saturase carrying out the saturation of the 13-14 double bond of all-trans-retinol to produce all-trans-13,14-dihydroretinol. Has activity toward all-trans-retinol as substrate. Does not use all-trans-retinoic acid nor 9-cis, 11-cis or 13-cis-retinol isomers as substrates. May play a role in the metabolism of vitamin A (By similarity).
Domains: FAD_binding_2 (PF00890)

Reactions
All-trans-13,14-dihydroretinol + acceptor = Vitamin A+reduced acceptor (experimental data)
All-trans-13,14-dihydroretinol + Acceptor = Vitamin A+Reduced acceptor (experimental data; R07163)

Pathways
Retinol Metabolism (SMP00074); Retinol metabolism (map00830); Vitamin A Deficiency (SMP00336)

Associated metabolites
FAD; NAD; NADP; Vitamin A; All-trans-13,14-dihydroretinol

Gene Ontology
Biological process: retinol metabolic process
Cellular component: nuclear outer membrane; endoplasmic reticulum membrane
Function: electron carrier activity; oxidoreductase activity; catalytic activity
Molecular function: all-trans-retinol 13,14-reductase activity

References
PMID 14702039, PMID 15815621, PMID 15489334, PMID 12975309, PMID 16303743